MNXR165986: (3R,4R)-3-[(1S)-1-hydroxyalkyl]-4-(hydroxymethyl)oxolan-2-one:NADP+ 1'-oxidoreductase

Reaction: NADP(+) + a (3R,4R)-3-[(1S)-1-hydroxyalkyl]-4-(hydroxymethyl)oxolan-2-one = NADPH + a (3R,4R)-3-alkanoyl-4-(hydroxymethyl)oxolan-2-one
Not balanced or not checked.
EC numbers: 1.1.1.413 (A-factor type gamma-butyrolactone 1'-reductase (1S-forming))

The same reaction in each source database:
- KEGG R11776 ((3R,4R)-3-[(1S)-1-hydroxyalkyl]-4-(hydroxymethyl)oxolan-2-one:NADP+ 1'-oxidoreductase): (3R,4R)-3-[(1S)-1-Hydroxyalkyl]-4-(hydroxymethyl)oxolan-2-one + NADP+ <=> (3R,4R)-3-Alkanoyl-4-(hydroxymethyl)oxolan-2-one + NADPH + H+
- Rhea 18941: a (3R,4R)-3-[(1S)-1-hydroxyalkyl]-4-(hydroxymethyl)oxolan-2-one + NADP(+) = a (3R,4R)-3-alkanoyl-4-(hydroxymethyl)oxolan-2-one + NADPH + H(+)
